# acyl-CoA:1-alkyl-sn-glycero-3-phosphate 2-O-acyltransferase
KEGG reaction R04361

## Equation
Acyl-CoA + 1-Alkyl-sn-glycero-3-phosphate <=> CoA + 2-Acyl-1-alkyl-sn-glycero-3-phosphate

## Compounds
CoA (C00010, C21H36N7O16P3S)
Acyl-CoA (C00040, C22H35N7O17P3SR)
1-Alkyl-sn-glycero-3-phosphate (C03968, C3H8O6PR)
2-Acyl-1-alkyl-sn-glycero-3-phosphate (C05977, C4H7O7PR2)

## Substrate-product pairs
CoA / Acyl-CoA (RC00004)
1-Alkyl-sn-glycero-3-phosphate / 2-Acyl-1-alkyl-sn-glycero-3-phosphate (RC00037)

## Pathways
Ether lipid metabolism (map00565)
Metabolic pathways (map01100)

## Enzymes
(EC 2.3.1.-)

## Cross-references
RHEA: 36238
